3 reactions in ModelSEED biochemistry, ordered through shared intermediates.

1. rxn26009 | RXN0-2161.c | ATP + L-Serine + H+ + SEC-tRNAs <=> PPi + AMP + L-seryl-SEC-tRNAs | EC 6.1.1.11
2. rxn17739 | L-seryl-tRNASec selenium transferase | 2 H+ + Selenophosphate + L-seryl-SEC-tRNAs <=> Phosphate + Charged-SEC-tRNAs | EC 2.9.1.1
3. rxn44449 | unnamed reaction | ATP + L-Serine + ALA-tRNAs <=> PPi + AMP + 2 H+ + L-seryl-SEC-tRNAs

These steps belong to the MetaCyc pathway L-selenocysteine biosynthesis I (bacteria).
Classes: L-selenocysteine Biosynthesis; Proteinogenic Amino Acid Biosynthesis; Amino Acid Biosynthesis